Reaction: O2 + 2-Oxoglutarate + cis-3,4-Leucopelargonidin <-> 2 H2O + CO2 + Succinate + Pelargonidin (SABIO-RK)